aroclor 1242
Gadus morhua, Comparative Toxicogenomics Database, MeSH C027423

Interactions in context:
- [Petroleum analog co-treated with aroclor 1242 co-treated with Chlorodiphenyl (54% Chlorine) co-treated with aroclor 1260 co-treated with Polychlorinated Biphenyls co-treated with pentabromodiphenyl ether co-treated with perfluorooctane sulfonic acid] results in increased expression of CYP1A mRNA (PMID 23266412)
- [Petroleum analog co-treated with aroclor 1242 co-treated with Chlorodiphenyl (54% Chlorine) co-treated with aroclor 1260 co-treated with Polychlorinated Biphenyls co-treated with pentabromodiphenyl ether co-treated with perfluorooctane sulfonic acid] results in increased expression of ETNK1 mRNA (PMID 23266412)
- [Petroleum analog co-treated with aroclor 1242 co-treated with Chlorodiphenyl (54% Chlorine) co-treated with aroclor 1260 co-treated with Polychlorinated Biphenyls co-treated with pentabromodiphenyl ether co-treated with perfluorooctane sulfonic acid] results in increased expression of PLA2G3 mRNA (PMID 23266412)
- [Petroleum analog co-treated with aroclor 1242 co-treated with Chlorodiphenyl (54% Chlorine) co-treated with aroclor 1260 co-treated with Polychlorinated Biphenyls co-treated with pentabromodiphenyl ether co-treated with perfluorooctane sulfonic acid] results in decreased expression of PLA2G4C mRNA (PMID 23266412)
- [Petroleum analog co-treated with aroclor 1242 co-treated with Chlorodiphenyl (54% Chlorine) co-treated with aroclor 1260 co-treated with Polychlorinated Biphenyls co-treated with pentabromodiphenyl ether co-treated with perfluorooctane sulfonic acid] results in decreased expression of PNPLA2 mRNA (PMID 23266412)
- [Petroleum analog co-treated with aroclor 1242 co-treated with Chlorodiphenyl (54% Chlorine) co-treated with aroclor 1260 co-treated with Polychlorinated Biphenyls co-treated with pentabromodiphenyl ether co-treated with perfluorooctane sulfonic acid] results in decreased expression of PPARGC1B mRNA (PMID 23266412)
- [Petroleum analog co-treated with aroclor 1242 co-treated with Chlorodiphenyl (54% Chlorine) co-treated with aroclor 1260 co-treated with Polychlorinated Biphenyls co-treated with pentabromodiphenyl ether co-treated with perfluorooctane sulfonic acid] results in decreased expression of SGMS1 mRNA (PMID 23266412)
